pyridaben
Rattus norvegicus, Comparative Toxicogenomics Database, MeSH C428725

Pyridaben results in increased expression of mRNA:
- Casp3, Il6 (PMID 37357870)

Pyridaben results in decreased activity of protein:
- Aco2 (PMID 26141520)

Pyridaben results in increased expression of protein:
- Casp3 (PMID 37357870)

Interactions in context:
- zinc chloride inhibits the reaction [pyridaben results in increased secretion of HEXB protein] (PMID 15272608)

Effects on cell and tissue processes:
- pyridaben inhibits the reaction [Carbonyl Cyanide p-Trifluoromethoxyphenylhydrazone results in increased aerobic respiration], in Dopaminergic Neurons, Cell Line (PMID 26141520)
- pyridaben results in decreased aerobic respiration, in Dopaminergic Neurons, Cell Line (PMID 26141520)
- pyridaben results in increased alkaline phosphatase activity, in Serum (PMID 37357870)
- pyridaben results in increased apoptotic process, in Hepatocytes (PMID 37357870)
- pyridaben results in increased cell population proliferation, in Liver, Kupffer Cells (PMID 37357870)
- pyridaben results in increased glutathione peroxidase activity, in Serum (PMID 37357870)
- pyridaben results in increased L-aspartate:2-oxoglutarate aminotransferase activity, in Serum (PMID 37357870)
- pyridaben results in increased leukocyte migration involved in inflammatory response, in Liver (PMID 37357870)
- pyridaben results in increased lipid oxidation, in Serum (PMID 37357870)
- [pyridaben results in increased lipid oxidation] which results in increased abundance of Malondialdehyde, in Serum (PMID 37357870)
- pyridaben results in increased mitochondrion disassembly, in Dopaminergic Neurons, Cell Line (PMID 26141520)
- pyridaben results in increased positive regulation of apoptotic process, in Dopaminergic Neurons, Cell Line (PMID 26141520)
- pyridaben results in decreased positive regulation of mitochondrial ATP synthesis coupled electron transport, in Dopaminergic Neurons, Cell Line (PMID 26141520)
- [pyridaben results in decreased positive regulation of mitochondrial ATP synthesis coupled electron transport] which results in decreased abundance of Adenosine Triphosphate, in Dopaminergic Neurons, Cell Line (PMID 26141520)
- pyridaben results in increased positive regulation of reactive oxygen species biosynthetic process, in Dopaminergic Neurons, Cell Line (PMID 26141520)
- pyridaben inhibits the reaction [Triiodothyronine results in increased positive regulation of thyroid hormone mediated signaling pathway], in Pituitary Gland, Cell Line (PMID 30818834)
